PpGpp biosynthesis in Escherichia coli O45:K1 (strain S88 / ExPEC)

Class: Purine metabolism

Sub-pathway: ppGpp from GTP
Step 2 of 2: Guanosine-5'-triphosphate,3'-diphosphate pyrophosphatase, gene gppA (ECS88_4200), UniProt B7MGI9, EC 3.6.1.40
  guanosine 3'-diphosphate 5'-triphosphate + H2O = guanosine 3',5'-bis(diphosphate) + phosphate + H(+) [RHEA:13073]
  Function: Catalyzes the conversion of pppGpp to ppGpp. Guanosine pentaphosphate (pppGpp) is a cytoplasmic signaling molecule which together with ppGpp controls the 'stringent response', an adaptive process that allows bacteria to respond to amino acid starvation, resulting in the coordinated regulation of numerous cellular activities.
  Evidence for the pathway: by sequence model
